Organism: Homo sapiens

Regulation collected from pathway and interaction resources:
E2F4 (Transcription factor E2F4) regulates transcription of [this gene product] [HTRIdb; PMID 17531812]
Small molecules without a cited paper, each acts on [this gene product]: 49846579 [CancerDrugsDB]

Intercellular roles and location: cell surface, extracellular, plasma membrane, plasma membrane transmembrane, receptor, transmembrane

Target: GPR22
Identifier: Q99680
Protein name: G protein-coupled receptor 22